One subsystem of iSF_1195, a genome-scale metabolic model of Shigella flexneri 2a str. 301: 271 reactions and 7 genes (part 2 of 2).

- (R)-Glycerate [extracellular space] <-> (R)-Glycerate [periplasm]. D-glycerate transport via diffusion (extracellular to periplasm), encoded by phoE [SF0289] or ompF [SF0926] or SF1823 or ompC [SF2299]. MetaNetX MNXR100323.
- GMP [extracellular space] <-> GMP [periplasm]. GMP transport via diffusion (extracellular to periplasm), encoded by SF1823 or ompC [SF2299] or phoE [SF0289] or ompF [SF0926]. MetaNetX MNXR100386.
- H2O [extracellular space] <-> H2O [periplasm]. H2O transport via diffusion (extracellular to periplasm), encoded by ompA [SF0957] or SF3947 or ompC [SF2299] or phoE [SF0289] or SF1823 or ompF [SF0926] (can also be spontaneous). Rhea 29668, 29669; MetaNetX MNXR98641.
- Hydrogen sulfide [extracellular space] <-> Hydrogen sulfide [periplasm]. H2s transport via diffusion (extracellular to periplasm), encoded by phoE [SF0289] or ompF [SF0926] or SF1823 or ompC [SF2299]. MetaNetX MNXR100494.
- Hydrogen [extracellular space] <-> Hydrogen [periplasm]. Hydrogen transport via diffusion (extracellular to periplasm), encoded by phoE [SF0289] or ompF [SF0926] or SF1823 or ompC [SF2299]. MetaNetX MNXR100495.
- Guanosine [extracellular space] <-> Guanosine [periplasm]. Guanosine transport via diffusion (extracellular to periplasm), encoded by phoE [SF0289] or ompF [SF0926] or SF1823 or ompC [SF2299]. MetaNetX MNXR100433.
- Oxidized glutathione [extracellular space] <-> Oxidized glutathione [periplasm]. Glutathione (ox) transport via diffusion (extracellular to periplasm), encoded by phoE [SF0289] or ompF [SF0926] or SF1823 or ompC [SF2299]. MetaNetX MNXR100443.
- 3-hydroxycinnamic acid [extracellular space] <-> 3-hydroxycinnamic acid [periplasm]. 3-hydroxycinnamic acid transport via diffusion (extracellular to periplasm), encoded by phoE [SF0289] or ompF [SF0926] or SF1823 or ompC [SF2299]. MetaNetX MNXR100571.
- D-Alanine [extracellular space] <-> D-Alanine [periplasm]. D-Alanine transport via diffusion (extracellular to periplasm), encoded by phoE [SF0289] or ompF [SF0926] or SF1823 or ompC [SF2299]. MetaNetX MNXR95702.
- Reduced glutathione [extracellular space] <-> Reduced glutathione [periplasm]. Glutathione transport via diffusion (extracellular to periplasm), encoded by phoE [SF0289] or ompF [SF0926] or SF1823 or ompC [SF2299]. MetaNetX MNXR100449.
- DAMP [extracellular space] <-> DAMP [periplasm]. DAMP transport via diffusion (extracellular to periplasm), encoded by phoE [SF0289] or ompF [SF0926] or SF1823 or ompC [SF2299]. MetaNetX MNXR97136.
- GTP [extracellular space] <-> GTP [periplasm]. GTP transport via diffusion (extracellular to periplasm), encoded by phoE [SF0289] or ompF [SF0926] or SF1823 or ompC [SF2299]. MetaNetX MNXR100462.
- Mercury charged 2 [extracellular space] <-> Mercury charged 2 [periplasm]. Mercury (Hg+2) transport via diffusion (extracellular to periplasm), encoded by phoE [SF0289] or ompF [SF0926] or SF1823 or ompC [SF2299]. Rhea 32815, 32817; MetaNetX MNXR100625.
- Hydrogen peroxide [extracellular space] <-> Hydrogen peroxide [periplasm]. Hydrogen peroxide transport via diffusion (external), encoded by phoE [SF0289] or ompF [SF0926] or SF1823 or ompC [SF2299]. MetaNetX MNXR98640.
- L-Histidine [extracellular space] <-> L-Histidine [periplasm]. L-histidine transport via diffusion (extracellular to periplasm), encoded by phoE [SF0289] or ompF [SF0926] or SF1823 or ompC [SF2299]. MetaNetX MNXR100649.
- 1,5-Diaminopentane [extracellular space] <-> 1,5-Diaminopentane [periplasm]. 1,5-Diaminopentane transport via diffusion (extracellular to periplasm), encoded by phoE [SF0289] or ompF [SF0926] or SF1823 or ompC [SF2299]. MetaNetX MNXR97147.
- Hypoxanthine [extracellular space] <-> Hypoxanthine [periplasm]. Hypoxanthine transport via diffusion (extracellular to periplasm), encoded by phoE [SF0289] or ompF [SF0926] or SF1823 or ompC [SF2299]. MetaNetX MNXR100749.
- H+ [extracellular space] <-> H+ [periplasm]. Proton transport via diffusion (extracellular to periplasm), encoded by ompF [SF0926] or SF1823 or ompC [SF2299] or phoE [SF0289]. Rhea 34980, 34981; MetaNetX MNXR100765.
- L-Homoserine [extracellular space] <-> L-Homoserine [periplasm]. L-homoserine transport via diffusion (extracellular to periplasm), encoded by phoE [SF0289] or ompF [SF0926] or SF1823 or ompC [SF2299]. MetaNetX MNXR100678.
- 3-(3-hydroxy-phenyl)propionate [extracellular space] <-> 3-(3-hydroxy-phenyl)propionate [periplasm]. 3-(3-hydroxyphenyl)propionate transport via diffusion (extracellular to periplasm), encoded by ompF [SF0926] or SF1823 or ompC [SF2299] or phoE [SF0289]. MetaNetX MNXR100697.
- Hexanoate (n-C6:0) [extracellular space] <-> Hexanoate (n-C6:0) [periplasm]. Hexanoate transport via diffusion (extracellular to periplasm), encoded by ompC [SF2299] or phoE [SF0289] or ompF [SF0926] or SF1823. MetaNetX MNXR100750.
- L-Idonate [extracellular space] <-> L-Idonate [periplasm]. L-idonate transport via diffusion (extracellular to periplasm), encoded by phoE [SF0289] or ompF [SF0926] or SF1823 or ompC [SF2299]. MetaNetX MNXR100804.
- L-Isoleucine [extracellular space] <-> L-Isoleucine [periplasm]. L-isoleucine transport via diffusion (extracellular to periplasm), encoded by phoE [SF0289] or ompF [SF0926] or SF1823 or ompC [SF2299]. MetaNetX MNXR100824.
- IMP [extracellular space] <-> IMP [periplasm]. IMP transport via diffusion (extracellular to periplasm), encoded by phoE [SF0289] or ompF [SF0926] or SF1823 or ompC [SF2299]. MetaNetX MNXR100831.
- L-Lactate [extracellular space] <-> L-Lactate [periplasm]. L-lactate transport via diffusion (extracellular to periplasm), encoded by ompF [SF0926] or SF1823 or ompC [SF2299] or phoE [SF0289]. Rhea 34989, 34988; MetaNetX MNXR100999.
- Indole [extracellular space] <-> Indole [periplasm]. Indole transport via diffusion (extracellular to periplasm), encoded by phoE [SF0289] or ompF [SF0926] or SF1823 or ompC [SF2299]. MetaNetX MNXR100836.
- L-alanine-D-glutamate [extracellular space] <-> L-alanine-D-glutamate [periplasm]. L-alanyl-D-glutamate transport via diffusion (extracellular to periplasm), encoded by ompC [SF2299] or SF1823 or phoE [SF0289] or ompF [SF0926]. Rhea 35127, 35128; MetaNetX MNXR101003.
- L-alanine-L-glutamate [extracellular space] <-> L-alanine-L-glutamate [periplasm]. L-alanyl-L-glutamate transport via diffusion (extracellular to periplasm), encoded by ompC [SF2299] or SF1823 or phoE [SF0289] or ompF [SF0926]. Rhea 35136, 35137; MetaNetX MNXR101005.
- Myo-Inositol [extracellular space] <-> Myo-Inositol [periplasm]. Inositol transport via diffusion (extracellular to periplasm), encoded by phoE [SF0289] or ompF [SF0926] or SF1823 or ompC [SF2299]. Rhea 32867, 32869; MetaNetX MNXR100848.
- Lactose [extracellular space] <-> Lactose [periplasm]. Lactose transport via diffusion (extracellular to periplasm), encoded by phoE [SF0289] or ompF [SF0926] or SF1823 or ompC [SF2299]. MetaNetX MNXR101027.
- Isethionic acid [extracellular space] <-> Isethionic acid [periplasm]. Isethionate transport via diffusion (extracellular to periplasm), encoded by phoE [SF0289] or ompF [SF0926] or SF1823 or ompC [SF2299]. MetaNetX MNXR100881.
- L-Leucine [extracellular space] <-> L-Leucine [periplasm]. L-leucine transport via diffusion (extracellular to periplasm), encoded by phoE [SF0289] or ompF [SF0926] or SF1823 or ompC [SF2299]. MetaNetX MNXR101057.
- Potassium [extracellular space] <-> Potassium [periplasm]. Potassium transport via diffusion (extracellular to periplasm), encoded by phoE [SF0289] or ompF [SF0926] or SF1823 or ompC [SF2299]. Rhea 29463, 29464; MetaNetX MNXR100950.
- Lipoate [extracellular space] <-> Lipoate [periplasm]. Lipoate transport via diffusion (extracellular to periplasm), encoded by SF1823 or ompC [SF2299] or ompF [SF0926] or phoE [SF0289]. Rhea 29755, 29758; MetaNetX MNXR101092.
- L-Lysine [extracellular space] <-> L-Lysine [periplasm]. L-lysine transport via diffusion (extracellular to periplasm), encoded by phoE [SF0289] or ompF [SF0926] or SF1823 or ompC [SF2299]. MetaNetX MNXR101269.
- L-Lyxose [extracellular space] <-> L-Lyxose [periplasm]. L-Lyxose transport via diffusion (extracellular to periplasm), encoded by phoE [SF0289] or ompF [SF0926] or SF1823 or ompC [SF2299]. MetaNetX MNXR101272.
- D-Malate [extracellular space] <-> D-Malate [periplasm]. D-Malate transport via diffusion (extracellular to periplasm), encoded by ompC [SF2299] or SF1823 or phoE [SF0289] or ompF [SF0926]. MetaNetX MNXR101341.
- S-Methyl-L-methionine [extracellular space] <-> S-Methyl-L-methionine [periplasm]. S-methyl-L-methionine transport via diffusion (extracellular to periplasm), encoded by phoE [SF0289] or ompF [SF0926] or SF1823 or ompC [SF2299]. MetaNetX MNXR101659.
- D-Mannitol [extracellular space] <-> D-Mannitol [periplasm]. Mannitol transport via diffusion (extracellular to periplasm), encoded by phoE [SF0289] or ompF [SF0926] or SF1823 or ompC [SF2299]. MetaNetX MNXR101678.
- L-Malate [extracellular space] <-> L-Malate [periplasm]. Malate transport via diffusion (extracellular to periplasm), encoded by phoE [SF0289] or ompF [SF0926] or SF1823 or ompC [SF2299]. MetaNetX MNXR101367.
- Manganese [extracellular space] <-> Manganese [periplasm]. Manganese (Mn+2) transport via diffusion (extracellular to periplasm), encoded by phoE [SF0289] or ompF [SF0926] or SF1823 or ompC [SF2299]. Rhea 28702, 28699; MetaNetX MNXR101670.
- Molybdate [extracellular space] <-> Molybdate [periplasm]. Molybdate transport via diffusion (extracellular to periplasm), encoded by phoE [SF0289] or ompF [SF0926] or SF1823 or ompC [SF2299]. Rhea 34909, 34907; MetaNetX MNXR101690.
- D-Mannose 6-phosphate [extracellular space] <-> D-Mannose 6-phosphate [periplasm]. Mannose 6-phosphate transport via diffusion (extracellular to periplasm), encoded by phoE [SF0289] or ompF [SF0926] or SF1823 or ompC [SF2299]. MetaNetX MNXR101385.
- 2(alpha-D-Mannosyl)-D-glycerate [extracellular space] <-> 2(alpha-D-Mannosyl)-D-glycerate [periplasm]. 2-O-alpha-mannosyl-D-glycerate transport via diffusion (extracellular to periplasm), encoded by phoE [SF0289] or ompF [SF0926] or SF1823 or ompC [SF2299]. MetaNetX MNXR101395.
- D-Mannose [extracellular space] <-> D-Mannose [periplasm]. D-mannose transport via diffusion (extracellular to periplasm), encoded by phoE [SF0289] or ompF [SF0926] or SF1823 or ompC [SF2299]. MetaNetX MNXR101402.
- Methanesulfonate [extracellular space] <-> Methanesulfonate [periplasm]. Methanesulfonate transport via diffusion (extracellular to periplasm), encoded by phoE [SF0289] or ompF [SF0926] or SF1823 or ompC [SF2299]. MetaNetX MNXR101742.
- Nitrous oxide [extracellular space] <-> Nitrous oxide [periplasm]. Nitrious oxide transport via diffusion (extracellular to periplasm), encoded by phoE [SF0289] or ompF [SF0926] or SF1823 or ompC [SF2299]. MetaNetX MNXR101797.
- Nicotinate [extracellular space] <-> Nicotinate [periplasm]. Nicotinic acid transport via diffusion (extracellular to periplasm), encoded by phoE [SF0289] or ompF [SF0926] or SF1823 or ompC [SF2299]. MetaNetX MNXR101808.
- Sodium [extracellular space] <-> Sodium [periplasm]. Sodium transport via diffusion (extracellular to periplasm), encoded by phoE [SF0289] or ompF [SF0926] or SF1823 or ompC [SF2299]. Rhea 34963, 34966; MetaNetX MNXR101804.
- Ammonium [extracellular space] <-> Ammonium [periplasm]. Ammonia transport via diffusion (extracellular to periplasm), encoded by phoE [SF0289] or ompF [SF0926] or SF1823 or ompC [SF2299]. Rhea 28749, 28748; MetaNetX MNXR101950.
- Nickel [extracellular space] <-> Nickel [periplasm]. Nickel transport via diffusion (extracellular to periplasm), encoded by phoE [SF0289] or ompF [SF0926] or SF1823 or ompC [SF2299]. Rhea 29833, 29831; MetaNetX MNXR101958.
- NMN [extracellular space] <-> NMN [periplasm]. NMN transport via diffusion (extracellular to periplasm), encoded by phoE [SF0289] or ompF [SF0926] or SF1823 or ompC [SF2299]. Rhea 28485, 28483; MetaNetX MNXR101972.
- Melibiose [extracellular space] <-> Melibiose [periplasm]. Melibiose transport via diffusion (extracellular to periplasm), encoded by phoE [SF0289] or ompF [SF0926] or SF1823 or ompC [SF2299]. MetaNetX MNXR138589.
- Methanol [extracellular space] <-> Methanol [periplasm]. Methanol transport via diffusion (extracellular to periplasm), encoded by SF1823 or ompF [SF0926] or ompC [SF2299] or phoE [SF0289]. Rhea 34873, 34872; MetaNetX MNXR101464.
- Nitrite [extracellular space] <-> Nitrite [periplasm]. Nitrite transport via diffusion (extracellular to periplasm), encoded by phoE [SF0289] or ompF [SF0926] or SF1823 or ompC [SF2299]. Rhea 28983, 28986; MetaNetX MNXR101912.
- Nitrate [extracellular space] <-> Nitrate [periplasm]. Nitrate transport via diffusion (extracellular to periplasm), encoded by SF1823 or phoE [SF0289] or ompF [SF0926] or ompC [SF2299]. Rhea 34924, 34926; MetaNetX MNXR101992.
- Nitric oxide [extracellular space] <-> Nitric oxide [periplasm]. Nitric oxide transport via diffusion (extracellular to periplasm), encoded by phoE [SF0289] or ompF [SF0926] or SF1823 or ompC [SF2299]. MetaNetX MNXR101998.
- Superoxide anion [extracellular space] <-> Superoxide anion [periplasm]. Superoxide anion transport via diffusion (extracellular to periplasm), encoded by SF1823 or ompC [SF2299] or phoE [SF0289] or ompF [SF0926]. MetaNetX MNXR102089.
- O2 [extracellular space] <-> O2 [periplasm]. Oxygen transport via diffusion (extracellular to periplasm), encoded by phoE [SF0289] or ompF [SF0926] or SF1823 or ompC [SF2299]. MetaNetX MNXR102090.
- Ornithine [extracellular space] <-> Ornithine [periplasm]. Ornithine transport via diffusion (extracellular to periplasm), encoded by phoE [SF0289] or ompF [SF0926] or SF1823 or ompC [SF2299]. MetaNetX MNXR102223.
- Octanoate (n-C8:0) [extracellular space] <-> Octanoate (n-C8:0) [periplasm]. Octanoate transport via diffusion (extracellular to periplasm), encoded by phoE [SF0289] or ompF [SF0926] or SF1823 or ompC [SF2299]. Rhea 29761, 29762; MetaNetX MNXR99126.
- Orotate [extracellular space] <-> Orotate [periplasm]. Orotate transport via diffusion (extracellular to periplasm), encoded by ompC [SF2299] or SF1823 or ompF [SF0926] or phoE [SF0289]. MetaNetX MNXR102230.
- D-Methionine [extracellular space] <-> D-Methionine [periplasm]. D-methionine transport via diffusion (extracellular to periplasm), encoded by phoE [SF0289] or ompF [SF0926] or SF1823 or ompC [SF2299]. Rhea 34913, 34912; MetaNetX MNXR101473.
- Phenylacetaldehyde [extracellular space] <-> Phenylacetaldehyde [periplasm]. Phenethylacetaldehyde transport via diffusion (extracellular to periplasm), encoded by phoE [SF0289] or ompF [SF0926] or SF1823 or ompC [SF2299]. MetaNetX MNXR102312.
- L-Methionine Sulfoxide [extracellular space] <-> L-Methionine Sulfoxide [periplasm]. L-methionine S-oxide diffusion (extracellular), encoded by phoE [SF0289] or ompF [SF0926] or SF1823 or ompC [SF2299]. MetaNetX MNXR101483.
- L-methionine-R-sulfoxide [extracellular space] <-> L-methionine-R-sulfoxide [periplasm]. L-methionine R-oxide diffusion (extracellular), encoded by phoE [SF0289] or ompF [SF0926] or SF1823 or ompC [SF2299]. MetaNetX MNXR138593.
- Phenethylamine [extracellular space] <-> Phenethylamine [periplasm]. Phenethylamine transport via diffusion (extracellular to periplasm), encoded by phoE [SF0289] or ompF [SF0926] or SF1823 or ompC [SF2299]. Rhea 29745, 29744; MetaNetX MNXR102462.
- L-Phenylalanine [extracellular space] <-> L-Phenylalanine [periplasm]. L-phenylalanine transport via diffusion (extracellular to periplasm), encoded by phoE [SF0289] or ompF [SF0926] or SF1823 or ompC [SF2299]. Rhea 27952, 27951; MetaNetX MNXR102637.
- Phosphate [extracellular space] <-> Phosphate [periplasm]. Phosphate transport via diffusion (extracellular to periplasm), encoded by phoE [SF0289] or ompF [SF0926] or SF1823 or ompC [SF2299]. Rhea 32824, 32826; MetaNetX MNXR102871.
- L-Methionine [extracellular space] <-> L-Methionine [periplasm]. L-methionine transport via diffusion (extracellular to periplasm), encoded by phoE [SF0289] or ompF [SF0926] or SF1823 or ompC [SF2299]. MetaNetX MNXR101493.
- Magnesium [extracellular space] <-> Magnesium [periplasm]. Magnesium (Mg+2) transport via diffusion (extracellular to periplasm), encoded by phoE [SF0289] or ompF [SF0926] or SF1823 or ompC [SF2299]. Rhea 29827, 29828; MetaNetX MNXR101507.
- L-Prolinylglycine [extracellular space] <-> L-Prolinylglycine [periplasm]. L-Prolinylglycine transport via diffusion (extracellular to periplasm), encoded by phoE [SF0289] or ompF [SF0926] or SF1823 or ompC [SF2299]. MetaNetX MNXR103191.
- (R)-Pantothenate [extracellular space] <-> (R)-Pantothenate [periplasm]. Pantothenate transport via diffusion (extracellular to periplasm), encoded by phoE [SF0289] or ompF [SF0926] or SF1823 or ompC [SF2299]. Rhea 34978, 34975; MetaNetX MNXR103051.
- L-Proline [extracellular space] <-> L-Proline [periplasm]. L-proline transport via diffusion (extracellular to periplasm), encoded by SF1823 or ompC [SF2299] or phoE [SF0289] or ompF [SF0926]. MetaNetX MNXR103213.
- Psicoselysine [extracellular space] <-> Psicoselysine [periplasm]. Psicoselysine transporter via diffusion (extracellular), encoded by ompC [SF2299] or SF1823 or phoE [SF0289] or ompF [SF0926]. Rhea 28450, 28453; MetaNetX MNXR103228.
- Propanal [extracellular space] <-> Propanal [periplasm]. Propanal transport via diffusion (extracellular to periplasm), encoded by phoE [SF0289] or ompF [SF0926] or SF1823 or ompC [SF2299]. MetaNetX MNXR103071.
- Propionate (n-C3:0) [extracellular space] <-> Propionate (n-C3:0) [periplasm]. Propionate transport via diffusion, encoded by SF1823 or ompF [SF0926] or ompC [SF2299] or phoE [SF0289]. MetaNetX MNXR103094.
- O-Phospho-L-serine [extracellular space] <-> O-Phospho-L-serine [periplasm]. Phospho-L-serine transport via diffusion (extracellular to periplasm), encoded by phoE [SF0289] or ompF [SF0926] or SF1823 or ompC [SF2299]. MetaNetX MNXR103246.
- Phenylpropanoate [extracellular space] <-> Phenylpropanoate [periplasm]. 3-phenylpropionate transport via diffusion (extracellular to periplasm), encoded by phoE [SF0289] or ompF [SF0926] or SF1823 or ompC [SF2299]. Rhea 29748, 29750; MetaNetX MNXR103136.
- Phosphonate [extracellular space] <-> Phosphonate [periplasm]. Phosphonate transport via diffusion (extracellular to periplasm), encoded by phoE [SF0289] or ompF [SF0926] or SF1823 or ompC [SF2299]. MetaNetX MNXR103151.
- Pyruvate [extracellular space] <-> Pyruvate [periplasm]. Pyruvate transport via diffusion (extracellular to periplasm), encoded by phoE [SF0289] or ompF [SF0926] or SF1823 or ompC [SF2299]. MetaNetX MNXR103384.
- Putrescine [extracellular space] <-> Putrescine [periplasm]. Putrescine transport via diffusion (extracellular to periplasm), encoded by phoE [SF0289] or ompF [SF0926] or SF1823 or ompC [SF2299]. MetaNetX MNXR103339.
- Minocycline [extracellular space] <-> Minocycline [periplasm]. Minocycline transport via diffusion (extracellular to periplasm), encoded by SF1823 or ompC [SF2299] or ompF [SF0926] or phoE [SF0289]. Rhea 35168, 35167; MetaNetX MNXR101582.
- Quinate [extracellular space] <-> Quinate [periplasm]. Quinate transport via diffusion (extracellular to periplasm), encoded by ompC [SF2299] or SF1823 or phoE [SF0289] or ompF [SF0926]. Rhea 35197, 35195; MetaNetX MNXR103397.
- Pyridoxamine [extracellular space] <-> Pyridoxamine [periplasm]. Pyridoxamine transport via diffusion (extracellular), encoded by ompC [SF2299] or ompF [SF0926] or SF1823 or phoE [SF0289]. Rhea 28468, 28467; MetaNetX MNXR103358.
- Pyridoxine [extracellular space] <-> Pyridoxine [periplasm]. Pyridoxine transport via diffusion (extracellular), encoded by ompC [SF2299] or ompF [SF0926] or SF1823 or phoE [SF0289]. Rhea 28472, 28470; MetaNetX MNXR103364.
- Alpha-D-Ribose 5-phosphate [extracellular space] <-> Alpha-D-Ribose 5-phosphate [periplasm]. Ribose 5-phosphate transport via diffusion (extracellular to periplasm), encoded by phoE [SF0289] or ompF [SF0926] or SF1823 or ompC [SF2299]. MetaNetX MNXR103411.
- Pyridoxal [extracellular space] <-> Pyridoxal [periplasm]. Pyridoxal transport via diffusion (extracellular), encoded by ompC [SF2299] or ompF [SF0926] or SF1823 or phoE [SF0289]. Rhea 28462, 28465; MetaNetX MNXR103370.
- D-Ribose [extracellular space] <-> D-Ribose [periplasm]. Ribose transport via diffusion (extracellular to periplasm), encoded by phoE [SF0289] or ompF [SF0926] or SF1823 or ompC [SF2299]. MetaNetX MNXR104036.
- L-Rhamnose [extracellular space] <-> L-Rhamnose [periplasm]. L-rhamnose transport via diffusion (extracellular to periplasm), encoded by ompC [SF2299] or phoE [SF0289] or ompF [SF0926] or SF1823. Rhea 34995, 34998; MetaNetX MNXR104042.
- D-Sorbitol [extracellular space] <-> D-Sorbitol [periplasm]. D-sorbitol transport via diffusion (extracellular to periplasm), encoded by phoE [SF0289] or ompF [SF0926] or SF1823 or ompC [SF2299]. MetaNetX MNXR104288.
- Selenate [extracellular space] <-> Selenate [periplasm]. Selenate transport via diffusion (extracellular to periplasm), encoded by SF1823 or ompF [SF0926] or ompC [SF2299] or phoE [SF0289]. Rhea 34889, 34887; MetaNetX MNXR104327.
- Succinate [extracellular space] <-> Succinate [periplasm]. Succinate transport via diffusion (extracellular to periplasm), encoded by phoE [SF0289] or ompF [SF0926] or SF1823 or ompC [SF2299]. MetaNetX MNXR104619.
- L-Serine [extracellular space] <-> L-Serine [periplasm]. L-serine transport via diffusion (extracellular to periplasm), encoded by phoE [SF0289] or ompF [SF0926] or SF1823 or ompC [SF2299]. Rhea 35033, 35034; MetaNetX MNXR104354.
- Sucrose [extracellular space] <-> Sucrose [periplasm]. Sucrose transport transport via diffusion (extracellular to periplasm), encoded by phoE [SF0289] or ompF [SF0926] or SF1823 or ompC [SF2299]. MetaNetX MNXR104641.
- Sulfoacetate [extracellular space] <-> Sulfoacetate [periplasm]. Sulfoaceate transport via diffusion (extracellular to periplasm), encoded by SF1823 or ompC [SF2299] or phoE [SF0289] or ompF [SF0926]. MetaNetX MNXR104646.
- Shikimate [extracellular space] <-> Shikimate [periplasm]. Shikimate transport via diffusion (extracellular to periplasm), encoded by phoE [SF0289] or ompF [SF0926] or SF1823 or ompC [SF2299]. MetaNetX MNXR104394.
- Selenite [extracellular space] <-> Selenite [periplasm]. Selenite transport via diffusion (extracellular to periplasm), encoded by SF1823 or ompF [SF0926] or ompC [SF2299] or phoE [SF0289]. Rhea 34894, 34891; MetaNetX MNXR104325.
- Sulfur dioxide [extracellular space] <-> Sulfur dioxide [periplasm]. SO2 transport via diffusion (extracellular to periplasm), encoded by phoE [SF0289] or ompF [SF0926] or SF1823 or ompC [SF2299]. MetaNetX MNXR104456.
- D-tartrate [extracellular space] <-> D-tartrate [periplasm]. D-tartrate transport via diffusion (extracellular to periplasm), encoded by SF1823 or ompC [SF2299] or phoE [SF0289] or ompF [SF0926]. Rhea 35199, 35200; MetaNetX MNXR104722.
- Sulfite [extracellular space] <-> Sulfite [periplasm]. Sulfite transport via diffusion (extracellular to periplasm), encoded by phoE [SF0289] or ompF [SF0926] or SF1823 or ompC [SF2299]. MetaNetX MNXR104460.
- Sulfate [extracellular space] <-> Sulfate [periplasm]. Sulfate transport via diffusion (extracellular to periplasm), encoded by phoE [SF0289] or ompF [SF0926] or SF1823 or ompC [SF2299]. Rhea 34983, 34984; MetaNetX MNXR104469.
- L-tartrate [extracellular space] <-> L-tartrate [periplasm]. Tartrate transport via diffusion (extracellular to periplasm), encoded by phoE [SF0289] or ompF [SF0926] or SF1823 or ompC [SF2299]. MetaNetX MNXR104724.
- Taurine [extracellular space] <-> Taurine [periplasm]. Taurine transport via diffusion (extracellular to periplasm), encoded by phoE [SF0289] or ompF [SF0926] or SF1823 or ompC [SF2299]. MetaNetX MNXR104733.
- Spermidine [extracellular space] <-> Spermidine [periplasm]. Spermidine transport via diffusion (extracellular to periplasm), encoded by phoE [SF0289] or ompF [SF0926] or SF1823 or ompC [SF2299]. Rhea 35040, 35039; MetaNetX MNXR104495.
- Thiocyanate [extracellular space] <-> Thiocyanate [periplasm]. Thiocyanate transport via diffusion (extracellular to periplasm), encoded by phoE [SF0289] or ompF [SF0926] or SF1823 or ompC [SF2299]. MetaNetX MNXR104749.
- Thymine [extracellular space] <-> Thymine [periplasm]. Thymine transport via diffusion (extracellular to periplasm), encoded by ompF [SF0926] or SF1823 or ompC [SF2299] or phoE [SF0289]. MetaNetX MNXR104853.
- Thymidine [extracellular space] <-> Thymidine [periplasm]. Thymidine transport via diffusion (extracellular to periplasm), encoded by phoE [SF0289] or ompF [SF0926] or SF1823 or ompC [SF2299]. MetaNetX MNXR104821.
- Trimethylamine N-oxide [extracellular space] <-> Trimethylamine N-oxide [periplasm]. Trimethylamine N-oxide transport via diffusion (extracellular to periplasm), encoded by phoE [SF0289] or ompF [SF0926] or SF1823 or ompC [SF2299]. MetaNetX MNXR104882.
- Trimethylamine [extracellular space] <-> Trimethylamine [periplasm]. Trimethylamine transport via diffusion (extracellular to periplasm), encoded by phoE [SF0289] or ompF [SF0926] or SF1823 or ompC [SF2299]. MetaNetX MNXR104884.
- Thiamin [extracellular space] <-> Thiamin [periplasm]. Thiamine transport via diffusion (extracellular to periplasm), encoded by phoE [SF0289] or ompF [SF0926] or SF1823 or ompC [SF2299]. MetaNetX MNXR131128.
- L-Threonine O-3-phosphate [extracellular space] <-> L-Threonine O-3-phosphate [periplasm]. Phospho-L-threonine transport via diffusion (extracellular to periplasm), encoded by phoE [SF0289] or ompF [SF0926] or SF1823 or ompC [SF2299]. MetaNetX MNXR104845.
- L-Threonine [extracellular space] <-> L-Threonine [periplasm]. L-threonine transport via diffusion (extracellular to periplasm), encoded by phoE [SF0289] or ompF [SF0926] or SF1823 or ompC [SF2299]. Rhea 35022, 35020; MetaNetX MNXR104852.
- Trehalose [extracellular space] <-> Trehalose [periplasm]. Trehalose transport via diffusion (extracellular to periplasm), encoded by phoE [SF0289] or ompF [SF0926] or SF1823 or ompC [SF2299]. Rhea 17631, 17632; MetaNetX MNXR104933.
- L-Tryptophan [extracellular space] <-> L-Tryptophan [periplasm]. L-tryptophan transport via diffusion (extracellular to periplasm), encoded by phoE [SF0289] or ompF [SF0926] or SF1823 or ompC [SF2299]. MetaNetX MNXR104949.
- Thiosulfate [extracellular space] <-> Thiosulfate [periplasm]. Thiosulfate transport via diffusion (extracellular to periplasm), encoded by phoE [SF0289] or ompF [SF0926] or SF1823 or ompC [SF2299]. Rhea 32808, 32810; MetaNetX MNXR104966.
- Tetracycline [extracellular space] <-> Tetracycline [periplasm]. Tetracycline transport via diffusion (extracellular to periplasm), encoded by SF1823 or ompC [SF2299] or ompF [SF0926] or phoE [SF0289]. Rhea 35242, 35240; MetaNetX MNXR104976.
- UDP-N-acetyl-D-galactosamine [extracellular space] <-> UDP-N-acetyl-D-galactosamine [periplasm]. UDP-N-acetyl-D-galactosamine transport via diffusion (extracellular to periplasm), encoded by phoE [SF0289] or ompF [SF0926] or SF1823 or ompC [SF2299]. MetaNetX MNXR105046.
- UDPgalactose [extracellular space] <-> UDPgalactose [periplasm]. UDPgalactose transport via diffusion (extracellular to periplasm), encoded by phoE [SF0289] or ompF [SF0926] or SF1823 or ompC [SF2299]. MetaNetX MNXR105061.
- Tungstate [extracellular space] <-> Tungstate [periplasm]. Tungstate transport via diffusion (extracellular to periplasm), encoded by ompC [SF2299] or SF1823 or phoE [SF0289] or ompF [SF0926]. Rhea 32842, 32841; MetaNetX MNXR104979.
- Tyramine [extracellular space] <-> Tyramine [periplasm]. Tyramine transport via diffusion (extracellular to periplasm), encoded by phoE [SF0289] or ompF [SF0926] or SF1823 or ompC [SF2299]. MetaNetX MNXR104985.
- UDP-D-glucuronate [extracellular space] <-> UDP-D-glucuronate [periplasm]. UDP-D-glucuronate transport via diffusion (extracellular to periplasm), encoded by phoE [SF0289] or ompF [SF0926] or SF1823 or ompC [SF2299]. MetaNetX MNXR105066.
- Phosphotyrosine [extracellular space] <-> Phosphotyrosine [periplasm]. Phopho-L-tyrosine transport via diffusion (extracellular to periplasm), encoded by ompC [SF2299] or phoE [SF0289] or ompF [SF0926] or SF1823. MetaNetX MNXR104999.
- UDPglucose [extracellular space] <-> UDPglucose [periplasm]. UDPglucose transport via diffusion (extracellular to periplasm), encoded by phoE [SF0289] or ompF [SF0926] or SF1823 or ompC [SF2299]. MetaNetX MNXR143086.
- L-Tyrosine [extracellular space] <-> L-Tyrosine [periplasm]. L-tyrosine transport via diffusion (extracellular to periplasm), encoded by phoE [SF0289] or ompF [SF0926] or SF1823 or ompC [SF2299]. MetaNetX MNXR105002.
- UDP-N-acetyl-D-glucosamine [extracellular space] <-> UDP-N-acetyl-D-glucosamine [periplasm]. UDP-N-acetyl-D-glucosamine transport via diffusion (extracellular to periplasm), encoded by phoE [SF0289] or ompF [SF0926] or SF1823 or ompC [SF2299]. MetaNetX MNXR105021.
- UMP [extracellular space] <-> UMP [periplasm]. UMP transport via diffusion (extracellular to periplasm), encoded by ompF [SF0926] or SF1823 or ompC [SF2299] or phoE [SF0289]. Rhea 27927, 27929; MetaNetX MNXR105127.
- Xanthosine [extracellular space] <-> Xanthosine [periplasm]. Xanthosine transport via diffusion (extracellular to periplasm), encoded by phoE [SF0289] or ompF [SF0926] or SF1823 or ompC [SF2299]. MetaNetX MNXR105247.
- Uracil [extracellular space] <-> Uracil [periplasm]. Uracil transport via diffusion (extracellular to periplasm), encoded by phoE [SF0289] or ompF [SF0926] or SF1823 or ompC [SF2299]. Rhea 27320, 28622; MetaNetX MNXR105147.
- Urea [extracellular space] <-> Urea [periplasm]. Urea transport via diffusion (extracellular to periplasm), encoded by phoE [SF0289] or ompF [SF0926] or SF1823 or ompC [SF2299]. Rhea 32802, 32799; MetaNetX MNXR105156.
- L-Xylulose [extracellular space] <-> L-Xylulose [periplasm]. L-xylulose transport via diffusion (extracellular to periplasm), encoded by phoE [SF0289] or ompF [SF0926] or SF1823 or ompC [SF2299]. MetaNetX MNXR138931.
- D-Xylose [extracellular space] <-> D-Xylose [periplasm]. D-xylose transport via diffusion (extracellular to periplasm), encoded by phoE [SF0289] or ompF [SF0926] or SF1823 or ompC [SF2299]. MetaNetX MNXR105270.
- Zinc [extracellular space] <-> Zinc [periplasm]. Zinc (Zn+2) transport via diffusion (extracellular to periplasm), encoded by phoE [SF0289] or ompF [SF0926] or SF1823 or ompC [SF2299]. Rhea 29353, 29351; MetaNetX MNXR105280.
- L-Valine [extracellular space] <-> L-Valine [periplasm]. L-valine transport via diffusion (extracellular to periplasm), encoded by phoE [SF0289] or ompF [SF0926] or SF1823 or ompC [SF2299]. Rhea 29706, 29703; MetaNetX MNXR105190.
- Xanthine [extracellular space] <-> Xanthine [periplasm]. Xanthine transport via diffusion (extracellular to periplasm), encoded by phoE [SF0289] or ompF [SF0926] or SF1823 or ompC [SF2299]. MetaNetX MNXR105226.
- Xanthosine 5'-phosphate [extracellular space] <-> Xanthosine 5'-phosphate [periplasm]. XMP transport via diffusion (extracellular to periplasm), encoded by phoE [SF0289] or ompF [SF0926] or SF1823 or ompC [SF2299]. MetaNetX MNXR105231.
- D Arabinose [extracellular space] <-> D Arabinose [periplasm]. D-arabinose transport via diffusion (extracellular to periplasm), encoded by phoE [SF0289] or ompF [SF0926] or ompN or ompC [SF2299]. MetaNetX MNXR95912.

Subsystem: Transport, Outer Membrane Porin